Regulog: T-box(Met) - Staphylococcaceae
Species: Staphylococcaceae
Database: RegPrecise 3
Biological process: Amino acid metabolism
Effector: Met-tRNA
Regulator family: RF00230
Regulator type: RNA regulatory element
Genomes: Staphylococcus aureus subsp. aureus N315 (5 genes); Staphylococcus epidermidis ATCC 12228 (5 genes); Staphylococcus haemolyticus JCSC1435 (5 genes); Staphylococcus saprophyticus subsp. saprophyticus ATCC 15305 (5 genes); Staphylococcus carnosus subsp. carnosus TM300 (5 genes); Macrococcus caseolyticus JCSC5402 (1 genes); Staphylococcus capitis SK14 (5 genes)

Regulated gene orthologs, most conserved first:
- metC (Cystathionine beta-lyase (EC 4.4.1.8)): 6 of 7 genomes (SA0346, SE2380, SH2636, SSP2414, Sca_0014, STACA0001_1415)
- metF (5,10-methylenetetrahydrofolate reductase (EC 1.5.1.20) / Homolog of homocysteine-binding domain): 6 of 7 genomes (SA0345, SE2381, SH2637, SSP2415, Sca_0013, STACA0001_1414)
- metE (5-methyltetrahydropteroyltriglutamate--homocysteine methyltransferase (EC 2.1.1.14)): 6 of 7 genomes (SA0344, SE2382, SH2638, SSP2416, Sca_0012, STACA0001_1413)
- mdh (Metal-dependent hydrolase/cyclase): 6 of 7 genomes (SA0343, SE2383, SH2639, SSP2417, Sca_0011, STACA0001_1412)
- metI (Cystathionine gamma-synthase (EC 2.5.1.48)): 5 of 7 genomes (SA0347, SE2379, SH2635, SSP2413, STACA0001_1416)
- metE2 (Methionine synthase II (cobalamin-independent)): 2 of 7 genomes (Sca_0069, MCCL_0261)
